MNXR207159: reaction in the MetaNetX namespace

Reaction: 15 L-leucine (MNXM1106761) + 3 L-histidine (MNXM1107769) + 4 L-asparagine (MNXM1107821) + 12 L-proline (MNXM114) + 12 L-aspartate (MNXM1364497) + 12 L-threonine (MNXM142) + No description (MNXM1581079) + No description (MNXM1581091) + 17 L-valine (MNXM199) + 10 glycine (MNXM29) + 10 L-glutamine (MNXM37) + 664 ATP (MNXM3) + 9 L-isoleucine (MNXM728337) + 8 L-serine (MNXM737787) + 3 L-cysteine (MNXM738068) + 4 L-methionine (MNXM738804) + 9 L-arginine (MNXM739527) + 6 L-glutamate (MNXM741173) + 2 L-tryptophan (MNXM741553) + 6 L-phenylalanine (MNXM741664) + 2 L-tyrosine (MNXM76) + 664 H2O (WATER) = 166 diphosphate (MNXM11) + Reduced thioredoxin (MNXM1564115) + 498 ADP (MNXM40333) + 166 AMP (MNXM728294) + 498 phosphate (MNXM9)
Not balanced or not checked.

The same reaction in each source database:
- VMH r1294: 664 Water + 664 ATP + 6 L-glutamate + 12 L-aspartate + 1ala_L + 4 L-asparagine + 3 L-cysteine + 10 L-glutamine + 10 Glycine + 8 L-serine + 12 L-threonine + 1lys_L + 9 L-arginine + 4 L-methionine + 3 L-histidine + 2 L-tyrosine + 9 L-isoleucine + 15 L-leucine + 2 L-tryptophan + 6 L-phenylalanine + 12 L-proline + 17 L-valine => 498 ADP + 498 hydrogenphosphate + 166 AMP + 166 Diphosphate + Reduced thioredoxin
